Relations of Homo sapiens FAM162A in Comparative Toxicogenomics Database, through Pathway Commons
Pathway Commons computed the links between genes from records about chemicals. Many just mean that two genes share a chemical or a treatment in the cited papers.

FAM162A has its expression controlled by INS [PMID 28628672]; NOG [PMID 27188386].
FAM162A has its state changed by AQP7 [PMID 11972053, 32406909]; AQP9 [PMID 11972053, 19341753, 32406909]; AS3MT [PMID 28537708, 32406909]; CTSL [PMID 23968587, 32406909]; GSTO1 [PMID 16930657, 32406909]; PNP [PMID 12928150, 19248796, 32406909]; SLCO1B1 [PMID 16479312, 32406909].
FAM162A is affected by (-)-epigallocatechin 3-gallate [PMID 22079256]; 3-isobutyl-1-methyl-7H-xanthine [PMID 28628672]; 4,4'-sulfonyldiphenol [PMID 28628672, 31945527]; Glyphosate [PMID 31295307]; Lactic Acid [PMID 30851411]; N(alpha)-methyl-L-tryptophan [PMID 31054353]; Resveratrol [PMID 23557933]; T-2 toxin [PMID 31863870]; acrylamide [PMID 32763439]; aflatoxin B1 [PMID 27153756]; all-trans-retinoic acid [PMID 23724009]; aristolochic acid A [PMID 33212167]; arsenite(3-) [PMID 32406909]; bisphenol A [PMID 25181051, 30903817, 37567409]; bisphenol F [PMID 28628672]; cadmium dichloride [PMID 25596134]; carbamazepine [PMID 25979313]; chloroacetaldehyde [PMID 25596134]; cidofovir anhydrous [PMID 25596134]; cisplatin [PMID 25596134, 27392435]; clodronic acid [PMID 25596134]; cobalt dichloride [PMID 22202117, 24612858]; cyclosporin A [PMID 20106945, 21632981, 25562108, 25596134]; dexamethasone [PMID 28628672]; dicrotophos [PMID 28302478].
FAM162A is affected by dioxygen [PMID 20880076, 24236059, 25596134]; disodium selenite [PMID 18175754]; dorsomorphin [PMID 27188386]; doxorubicin [PMID 29385562, 29803840]; entinostat [PMID 26272509, 27188386]; ethyl methanesulfonate [PMID 23649840]; hydralazine [PMID 17183730]; ifosfamide [PMID 25596134]; indometacin [PMID 28628672]; ivermectin [PMID 32959892]; methyl methanesulfonate [PMID 23649840]; methylmercury chloride [PMID 23179753, 27188386, 28001369]; motexafin gadolinium [PMID 16357179]; nickel sulfate [PMID 17382205, 22714537]; paracetamol [PMID 29067470]; perfluorooctanoic acid [PMID 27614199, 36326898]; phenobarbital [PMID 35881160]; potassium chromate [PMID 22079256]; quercetin [PMID 21632981]; sunitinib [PMID 31533062]; testosterone enanthate [PMID 17440010]; thimerosal [PMID 27188386]; trichostatin A [PMID 24935251, 26272509, 27188386]; valproic acid [PMID 17183730, 23179753, 24383497, 25979313, 26272509, 27188386 and 1 more]; vorinostat [PMID 27188386].
FAM162A is affected by zinc acetate [PMID 16357179]; zinc dichloride [PMID 22202117].
FAM162A is in a complex with G3BP1.